Organism: Stenotrophomonas maltophilia (strain R551-3)

Sub-pathway: N-formimidoyl-L-glutamate from L-histidine
Step 2 of 3: Urocanate hydratase, gene hutU (Smal_2552), UniProt B4SP57, EC 4.2.1.49
  4-imidazolone-5-propanoate = trans-urocanate + H2O [RHEA:13101]
  Cofactors: NAD(+)
  Location: Cytoplasm
  Function: Catalyzes the conversion of urocanate to 4-imidazolone-5-propionate.
  Evidence for the pathway: by sequence model
Step 3 of 3: Imidazolonepropionase, gene hutI (Smal_2549), UniProt B4SP54, EC 3.5.2.7
  4-imidazolone-5-propanoate + H2O = N-formimidoyl-L-glutamate [RHEA:23660]
  Cofactors: Zn(2+), Fe(3+)
  Location: Cytoplasm
  Evidence for the pathway: by sequence model

Pathway: L-histidine degradation into L-glutamate (amino-acid degradation) in Stenotrophomonas maltophilia (strain R551-3).
